Text mining of the figure suggests these Homo sapiens genes: MTOR, RHO, CA1, PIEZO1, HLA-DRB1, CDH1

Caption: Diagram of tumor cell biomechanical perception, conduction, and effect mechanism. The GCX (A), primary cilium (B), cytoskeletonm (C), and nucleus (D) of tumor cells sense the surrounding mechanical signals; integrins (E), cadherins (F), MS ion channels (G), GPCRs (H), and YAP/TAZ (I) convert physical signals into biological signals. Decoding biomechanical signaling mechanisms of cancer cells: GCX senses shear stress and helps integrin clustering-MMP expression-tumor metastasis; PC senses fluid flow-influence cilia assembly-tumorigenesis and tumor progression; Cytoskeleton senses and transduces mechanical stresses-cytoskeletal remodeling-tumor metastasis; Nucleus senses mechanical cues-calcium channels regulation-DNA repair-tumor therapy resistance; Nucleus regulate lamin A-YAP and RAR-cytoskeleton regulation; Integrins interact with ECM components-regulates cytoskeleton-tumor metastasis; Cadherins convey mechanical signals-EGFR, catenins, and YAP-tumor proliferation, migration, and invasion; GPCRs mediate mechanotransduction-YAP signaling pathway-tumor progression and metastasis; MS ion channels convert biochemical signals-Piezo1 initiate integrin-FAK signaling-tumor invasion; TRPM7-activate EMT pathway-tumor metastasis; YAP/TAZ convert mechanical signal-matrix stiffness-tumor invasion. Abbreviations: GCX, glycocalyx; PC, primary cilia; YAP, yes-associated protein; RAR, retinoic acid receptor; ECM, extracellular matrix; EGFR, epidermal growth factor receptor; GPCRs, G protein-coupled receptors; EMT, epithelial-mesenchymal transition; MS, Mechanosensitive; TRPM7, transient receptor potential melastatin 7; YAP/TAZ, yes-associated protein/transcriptional coactivator with PDZ-binding motif
Paper: Unveiling the potential of biomechanics in pioneering innovative strategies for cancer therapy. Xiaodong Wu, et al. Theranostics. 2025;15(7). PMC11898300, F5
Pathway figure: Diagram of tumor cell biomechanical perception, conduction, and effect mechanism
